Regulatory module: Module M10.2: regulation of transcription, DNA-templated
Species: Corynebacterium glutamicum ATCC 13032
Database: Abasy Atlas
Enriched processes: regulation of transcription, DNA-templated (GO:0006355, q = 1.6e-02); NAD biosynthetic process (GO:0009435, q = 5.9e-03)
Method: natural decomposition of the regulatory network into locally independent modules

Genes:
- SpiA-WhcA
- SpiE-WhcE
- cg0695: hypothetical protein
- cg1214: cysteine sulfinate desulfinase/cysteine desulfurase
- cg1215: nicotinate-nucleotide pyrophosphorylase
- cg2342
- cg3405
- nadA: quinolinate synthetase
- nrtR: ADP-ribose pyrophosphatase
- spiA: oxidoreductase
- spiE: hypothetical protein
- whcA: regulatory protein (WHIB-related protein)
- whcE: hypothetical protein
